Compound: 3-[(3aS,4S,7aS)-7a-Methyl-1,5-dioxo-octahydro-1H-inden-4-yl]propanoyl-CoA
KEGG compound C20838
Also called: HIP-CoA

[Properties]
- Formula: C34H52N7O19P3S
- Exact mass: 987.2252
- Mol weight: 987.80

[Reactions]
- ATP + 3-[(3aS,4S,7aS)-7a-Methyl-1,5-dioxo-octahydro-1H-inden-4-yl]propanoate + CoA <=> AMP + Diphosphate + 3-[(3aS,4S,7aS)-7a-Methyl-1,5-dioxo-octahydro-1H-inden-4-yl]propanoyl-CoA (R10769, EC 6.2.1.41)
- 3-[(3aS,4S,7aS)-7a-Methyl-1,5-dioxo-octahydro-1H-inden-4-yl]propanoyl-CoA <=> 3-[(3aS,4S,5R,7aS)-5-Hydroxy-7a-methyl-1-oxooctahydro-1H-inden-4-yl]propanoyl-CoA (R13475, EC 1.1.-.-)

[Pathways]
- Steroid degradation (map00984)
- Metabolic pathways (map01100)
- Microbial metabolism in diverse environments (map01120)

[Cross-references]
- PubChem: 254741304
- PDB-CCD: UCA[PDBj]
